MNXR203050: reaction in the MetaNetX namespace

Reaction: a ganglioside Ac-O-7-GD3 = a ganglioside Ac-O-8-GD3
Mass and charge balanced.
Compounds:
- a ganglioside Ac-O-7-GD3 (MNXM1561361; chebi:230456), C40H61N3O30*2, charge -2, SMILES [*]C(=O)N[C@@H](CO[C@@H]1O[C@H](CO)[C@@H](O[C@@H]2O[C@H](CO)[C@H](O)[C@H](O[C@]3(C(=O)[O-])C[C@H](O)[C@@H](NC(C)=O)[C@H]([C@H](O)[C@@H](CO)O[C@]4(C(=O)[O-])C[C@H](O)[C@@H](NC(C)=O)[C@H]([C@H](OC(C)=O)[C@H](O)CO)O4)O3)[C@H]2O)[C@H](O)[C@H]1O)[C@@H]([*])O
- a ganglioside Ac-O-8-GD3 (MNXM1561362; chebi:230457), C40H61N3O30*2, charge -2, SMILES [*]C(=O)N[C@@H](CO[C@@H]1O[C@H](CO)[C@@H](O[C@@H]2O[C@H](CO)[C@H](O)[C@H](O[C@]3(C(=O)[O-])C[C@H](O)[C@@H](NC(C)=O)[C@H]([C@H](O)[C@@H](CO)O[C@]4(C(=O)[O-])C[C@H](O)[C@@H](NC(C)=O)[C@H]([C@H](O)[C@@H](CO)OC(C)=O)O4)O3)[C@H]2O)[C@H](O)[C@H]1O)[C@@H]([*])O

The same reaction in each source database:
- Rhea 79515: a ganglioside Ac-O-7-GD3 = a ganglioside Ac-O-8-GD3
